Possible Homo sapiens genes, matched automatically to the figure's text: TNF, TH, CHAT
Possible Mus musculus genes, matched automatically to the figure's text: Tnf, Th, Chat

Caption: The Cholinergic Anti-inflammatory Pathway and Anti-inflammatory Response and HIV-1. The cholinergic anti-inflammatory pathway is an efferent two-neuron circuit, whereby the parasympathetic neurons in the dorsal motor nucleus (DMN) of the vagus nerve (gold neuron) inhibits proinflammatory cytokine release by cells of the immune system via their innervation of sympathetic neurons (green) in the superior mesenteric-celiac ganglion (SMCG). In this diagram, the DMN of the vagus receives and integrates information from vagal afferent sensory neurons (pink) that sense damage-associated and pathogen molecular patterns (DAMPs and PAMPs, respectively; gray triangle, (1)). The efferent arm of the vagal reflex arc arises from the dorsal motor nucleus (DMN) of the vagus (2) and terminates onto postganglionic sympathetic neurons in the superior mesenteric-celiac ganglion (SMCG, (3)). These vagal nerves modulate the sympathetic nerve activity (4) to regulate inflammation. Preganglionic cholinergic sympathetic neurons (orange) in the intermediolateral cell column signal noradrenergic postganglionic neurons (green). Axons from sympathetic SMCG neurons (green) innervate the spleen via the splenic nerve (5) where they form neuroeffector junctions with choline acetyltranserase (ChAT)-positive (ChAT+) Th cells (6) that have migrated from the gut into the spleen (7). The neurotransmitter, norepinephrine (NE, green circles) release from sympathetic nerve terminals binds to β2-adrenergic receptors (β2-AR) expressed on the cell surface of gut-derived ChAT+ positive Th cells. NE binding with β2-AR stimulates gut-immigrated Th cell secretion of acetylcholine (ACh, orange circles; (8)), which binds to α7-nicotinic acetylcholine receptors (α7-nAChRs) expressed on cell surface of macrophages (9) to inhibit their tumor necrosis factor (TNF)-α secretion (10). HIV-1 and/or its viral proteins can disrupt the cholinergic anti-inflammatory response, tampering with a major pathway that controls inflammation at multiple sites (virus-red lightning bolts; see ref. []). In this way, HIV-1 infection promotes chronic inflammation by inhibition of the cholinergic anti-inflammatory pathway. The orange neuron represents preganglionic cholinergic sympathetic neurons in intermediolateral cell column that also converge onto postganglionic noradrenergic SMCG neurons via the splanchnic nerve that innervates in the spleen. CNS, central nervous system; HIV-1, human immunodeficiency virus-1. Black arrows, directional; red arrows, inhibition.
Paper: Sympathetic Nerves and Innate Immune System in the Spleen: Implications of Impairment in HIV-1 and Relevant Models. Denise L. Bellinger, et al. Cells. 2022 Feb;11(4):673. PMC8870141, F5
Pathway figure: Sympathetic Nerves and Innate Immune System in the Spleen: Implications of Impairment in HIV-1 and Relevant Models
